Organism: Homo sapiens
Source: Almen2009, functional category of intercellular communication
Parent category: transporter

Members (11):
ABCC1, ABCC10, ABCC11, ABCC12, ABCC2, ABCC3, ABCC4, ABCC6, ABCC8, ABCC9, CFTR

Category: abcc